Regulated entity: SH2B1
Type: protein
Organism: Homo sapiens
Identifier: Q9NRF2
Protein name: SH2B adapter protein 1

Curated causal relations that act on it:
1. CD22 (B-cell receptor CD22) up-regulates the activity of SH2B1 by binding.
  Evidence (PMID 32323266; Homo sapiens, B-lymphocyte): SHP-1 is recruited by the phosphorylated ITIM-bearing receptors such as CD22 and it dephosphorylates proximal BCR signaling molecules such as CD79, SYK, BLNK.
2. LEPR (Leptin receptor) up-regulates the activity of SH2B1 by binding.
  Evidence (PMID 27154742): The SH2B adaptor protein 1 (SH2B1) is a key regulator of leptin, as it enhances leptin signalling by both stimulating Janus kinase 2 (JAK2) activity and assembling a JAK2/IRS1/2 signalling complex
3. NTRK1 (High affinity nerve growth factor receptor) up-regulates SH2B1 by binding.
  Evidence (PMID 15082760; Homo sapiens, neuron): The adapter protein sh2-b has been shown to bind to activated nerve growth factor (ngf) receptor trka and has been implicated in ngf-induced neuronal differentiation and the survival of sympathetic neurons.